Relations of Homo sapiens GLI2 in PhosphoSitePlus, through Pathway Commons

GLI2 has its phosphorylation controlled by CIT [PMID 20068231, 21712546, 25416949, 27251275]; MAPK8 [PMID 34267186].